Caption: PHA biosynthesis pathways from various carbon sources. This image was created using Microsoft PowerPoint
Paper: Metabolic conversion of phenol to polyhydroxyalkanoate (PHA) for addressing dual environmental challenges: A review. Izzati Sabri, et al. Curr Res Microb Sci. 2025;8(NA). PMC11830346, F2
Pathway figure: PHA biosynthesis pathways from various carbon sources
